4-hydroxyphenylacetate degradation in Salmonella schwarzengrund (strain CVM19633)

Class: Aromatic compound metabolism

Sub-pathway: pyruvate and succinate semialdehyde from 4-hydroxyphenylacetate
Step 7 of 7: 4-hydroxy-2-oxo-heptane-1,7-dioate aldolase, gene hpcH (SeSA_A1170), UniProt B4TSL7, EC 4.1.2.52
  4-hydroxy-2-oxoheptanedioate = succinate semialdehyde + pyruvate [RHEA:25788]
  Cofactors: a divalent metal cation
  Function: Catalyzes the reversible retro-aldol cleavage of 4-hydroxy-2-ketoheptane-1,7-dioate (HKHD) to pyruvate and succinic semialdehyde.
  Evidence for the pathway: by sequence model
